Relations of Homo sapiens DNAJA2 in Comparative Toxicogenomics Database, through Pathway Commons
Pathway Commons computed the links between genes from records about chemicals. Many just mean that two genes share a chemical or a treatment in the cited papers.

DNAJA2 has its expression controlled by PPARA [PMID 19710929].
DNAJA2 is affected by Enterolactone [PMID 19167446]; Resveratrol [PMID 23557933]; atrazine [PMID 22378314]; benzo[a]pyrene [PMID 33278487]; benzo[a]pyrene diol epoxide I [PMID 19150397]; bisphenol A [PMID 29275510]; carbamazepine [PMID 24752500]; cobalt dichloride [PMID 17553155]; coumestrol [PMID 19167446]; diazinon [PMID 22964155]; diclofenac [PMID 24752500]; hydrogen peroxide [PMID 18951874]; indometacin [PMID 16984733]; ivermectin [PMID 32959892]; ochratoxin A [PMID 29098329]; phenobarbital [PMID 19159669]; pirinixic acid [PMID 19710929]; potassium dichromate [PMID 18332044]; uranium atom [PMID 15672453].